Enzyme: lipid-phosphate phosphatase
EC 3.1.3.76
Class: Hydrolases > Acting on ester bonds > Phosphoric-monoester hydrolases
Systematic name: (9S,10S)-10-hydroxy-9-(phosphooxy)octadecanoate phosphohydrolase
Also called: hydroxy fatty acid phosphatase; dihydroxy fatty acid phosphatase; hydroxy lipid phosphatase; sEH (ambiguous); soluble epoxide hydrolase (ambiguous); (9S,10S)-10-hydroxy-9-(phosphonooxy)octadecanoate phosphohydrolase

Reaction:
- (9S,10S)-10-hydroxy-9-(phosphooxy)octadecanoate + H2O = (9S,10S)-9,10-dihydroxyoctadecanoate + phosphate

Reactions in KEGG:
- (9S,10S)-10-Hydroxy-9-(phosphonooxy)octadecanoate + H2O <=> (9S,10S)-9,10-Dihydroxyoctadecanoate + Orthophosphate (R07582)

Substrates:
- (9S,10S)-10-hydroxy-9-(phosphooxy)octadecanoate; H2O

Products:
- (9S,10S)-9,10-dihydroxyoctadecanoate; phosphate

Comment:
- Requires Mg2+ for maximal activity. The enzyme from mammals is a bifunctional enzyme: the N-terminal domain exhibits lipid-phosphate-phosphatase activity and the C-terminal domain has the activity of EC 3.3.2.10, soluble epoxide hydrolase (sEH) [1]. The best substrates for this enzyme are 10-hydroxy-9-(phosphooxy)octadecanoates, with the threo- form being a better substrate than the erythro- form [1]. The phosphatase activity is not found in plant sEH or in EC 3.3.2.9, microsomal epoxide hydrolase, from mammals [1].

Orthologs:
- soluble epoxide hydrolase / lipid-phosphate phosphatase (EPHX2, K08726): human EPHX2

History:
- EC 3.1.3.76 created 2006

References:
- Newman JW et al. The soluble epoxide hydrolase encoded by EPXH2 is a bifunctional enzyme with novel lipid phosphate phosphatase activity. Proc Natl Acad Sci U S A 100:1558-63 (2003) PMID:12574510
- Cronin A et al. The N-terminal domain of mammalian soluble epoxide hydrolase is a phosphatase. Proc Natl Acad Sci U S A 100:1552-7 (2003) PMID:12574508
- Morisseau C and Hammock BD. Epoxide hydrolases: mechanisms, inhibitor designs, and biological roles. Annu Rev Pharmacol Toxicol 45:311-33 (2005) PMID:15822179
- Tran KL et al. Lipid sulfates and sulfonates are allosteric competitive inhibitors of the N-terminal phosphatase activity of the mammalian soluble epoxide hydrolase. Biochemistry 44:12179-87 (2005) PMID:16142916
- Newman JW et al. Epoxide hydrolases: their roles and interactions with lipid metabolism. Prog Lipid Res 44:1-51 (2005) PMID:15748653
- Srivastava PK et al. Polymorphisms in human soluble epoxide hydrolase: effects on enzyme activity, enzyme stability, and quaternary structure. Arch Biochem Biophys 427:164-9 (2004) PMID:15196990
- Gomez GA et al. Structure of human epoxide hydrolase reveals mechanistic inferences on bifunctional catalysis in epoxide and phosphate ester hydrolysis. Biochemistry 43:4716-23 (2004) PMID:15096040
